Sap30 (MGI:MGI:1929129)
GO-CAM causal activity model. Organism: Mus musculus.

Annotated activities:
- Sap30 acts causally upstream of or within negative regulation of transcription by RNA polymerase II [direct assay: PMID 9702189]
- Sap30 acts causally upstream of or within skeletal muscle cell differentiation [mutant phenotype: PMID 22147266]
- Sap30 has protein binding [physical interaction: PMID 9702189]
Other statements:
- Sap30 (located in nucleus) [direct assay: PMID 11101889]
- Sap30 (part of Sin3-type complex) [sequence orthology: PMID 9702189]